Organism: Homo sapiens

Regulation collected from pathway and interaction resources:
E2F4 (Transcription factor E2F4) regulates transcription of [this gene product] [HTRIdb; PMID 17531812]
FOXP3 (Forkhead box protein P3) regulates transcription of [this gene product] [HTRIdb; PMID 20554955]

Intercellular roles and location: cell surface, plasma membrane transmembrane, receptor, transmembrane

Target: IGSF6
Identifier: O95976
Protein name: Immunoglobulin superfamily member 6